Double role of IL-6 in the pathogenesis of atherosclerosis
Cytokines are the Basis of the Development and Suppression of Inflammation in Atherosclerosis. Alexander V. Blagov, et al. Rev Cardiovasc Med. 2025 Mar;26(3). PMC11951496, F1

Double role of IL-6 in the pathogenesis of atherosclerosis. Yellow rectangles show mediators of the molecular pathway of initiation of atherosclerosis synthesis, the stages between them are connected by brown lines. Pink rectangles designate the atherogenic pro-inflammatory pathway triggered by IL-6, further stages are connected by red lines, the dark burgundy line designate a stronger signaling pathway relative to the weaker pale pink one. Green rectangles designate the atheroprotective anti-inflammatory pathway triggered by IL-6, further stages are connected by green lines. Crosses designate inhibition of this molecular pathway. TNF-α, tumor necrosis factor alfa; IL, interleukin; NLRP3, NOD-like receptor protein 3; MAPK, mitogen-activated protein kinase; TIMP, matrix metalloproteinase; gp130, glycoprotein 130; Nf-κB, nuclear factor-κB; sIL-6R, soluble IL-6 receptor; mbIL-6R, membrane-bound IL-6 receptor; MyD88, myeloid differentiation primary response gene 88; TLR, toll-like receptors; oxLDL, oxidized low density lipoprotein; JAK, Janus kinase; ERK, extracellular signal-regulated kinase; STAT, signal transducer and activator of transcription; SOCS, suppressor of cytokine signaling

Automatic matches of the figure's words to Homo sapiens gene names (unchecked): NLRP3, MYD88, TLR2, TLR4
